chorismate synthase
KEGG ortholog K01736
Symbol: aroC
EC: 4.2.3.5

Reactions catalysed:
5-O-(1-Carboxyvinyl)-3-phosphoshikimate <=> Chorismate + Orthophosphate (R01714)

Pathways:
Phenylalanine, tyrosine and tryptophan biosynthesis (map00400)
Metabolic pathways (map01100)
Biosynthesis of secondary metabolites (map01110)
Biosynthesis of amino acids (map01230)

Modules:
Shikimate pathway, phosphoenolpyruvate + erythrose-4P => chorismate (M00022)

Functional classification:
Enzymes > 4. Lyases > 4.2  Carbon-oxygen lyases > 4.2.3  Acting on phosphates > 4.2.3.5  chorismate synthase

Genes in model organisms:
Saccharomyces cerevisiae (budding yeast): ARO2
Arabidopsis thaliana (thale cress): EMB1144
Escherichia coli K-12 MG1655: aroC
Bacillus subtilis subsp. subtilis 168: aroF
Schizosaccharomyces pombe (fission yeast): aro2
Oryza sativa japonica (Japanese rice): 4332286
Mycobacterium tuberculosis H37Rv: aroF
Pseudomonas aeruginosa PAO1: aroC
Synechocystis sp. PCC 6803: aroC

Cross-references:
COG: COG0082
GO: 0004107

References:
Charles IG et al. Isolation, characterization and nucleotide sequences of the aroC genes encoding chorismate synthase from Salmonella typhi and Escherichia coli. J Gen Microbiol 136:353-8 (1990) PMID:2182772
Bornemann S et al. A Secondary beta Deuterium Kinetic Isotope Effect in the Chorismate Synthase Reaction. Bioorg Chem 28:191-204 (2000) doi:10.1006/bioo.2000.1174
